A drug group

This drug group is Calcifediol.
KEGG drug group DG00124

[Members]
C01561  Calcidiol
D00122  Calcifediol (USP/INN)  <US>

[Comment]
ATC code: A11CC06 H05BX05
